Curated chemical-gene interactions, Comparative Toxicogenomics Database
Organism: Bos taurus

Interactions in context:
- the compound inhibits the reaction [Lipopolysaccharides results in increased expression of IL1B mRNA] (PMID 32191445)
- the compound inhibits the reaction [Lipopolysaccharides results in increased secretion of IL1B protein] (PMID 32191445)
- the compound inhibits the reaction [Lipopolysaccharides results in increased expression of IL6 mRNA] (PMID 32191445)
- the compound inhibits the reaction [Lipopolysaccharides results in increased secretion of IL6 protein] (PMID 32191445)
- the compound inhibits the reaction [Lipopolysaccharides results in increased phosphorylation of MAP3K7 protein] (PMID 32191445)
- the compound inhibits the reaction [Lipopolysaccharides results in increased expression of MMP2 mRNA] (PMID 32191445)
- the compound inhibits the reaction [Lipopolysaccharides results in increased expression of MMP2 protein] (PMID 32191445)
- the compound inhibits the reaction [Lipopolysaccharides results in increased expression of MMP9 mRNA] (PMID 32191445)
- the compound inhibits the reaction [Lipopolysaccharides results in increased expression of MMP9 protein] (PMID 32191445)
- the compound inhibits the reaction [Lipopolysaccharides results in increased expression of MYD88 mRNA] (PMID 32191445)
- the compound inhibits the reaction [Lipopolysaccharides results in increased expression of MYD88 protein] (PMID 32191445)
- the compound inhibits the reaction [Lipopolysaccharides results in increased expression of NOX1 mRNA] (PMID 32191445)
- the compound inhibits the reaction [Lipopolysaccharides results in increased expression of NOX1 protein] (PMID 32191445)
- the compound inhibits the reaction [Lipopolysaccharides results in increased expression of RELA protein] (PMID 32191445)
- the compound inhibits the reaction [Lipopolysaccharides results in increased expression of TLR4 mRNA] (PMID 32191445)
- the compound inhibits the reaction [Lipopolysaccharides results in increased expression of TLR4 protein] (PMID 32191445)
- the compound inhibits the reaction [Lipopolysaccharides results in increased expression of TNF mRNA] (PMID 32191445)
- the compound inhibits the reaction [Lipopolysaccharides results in increased secretion of TNF protein] (PMID 32191445)

Effects on cell and tissue processes:
- the compound inhibits the reaction [[Lipopolysaccharides affects glutathione biosynthetic process] which results in decreased abundance of Glutathione], in Mammary Glands, Animal, Epithelial Cells, Cell Line, Transformed (PMID 32191445)
- the compound inhibits the reaction [[Lipopolysaccharides affects reactive oxygen species biosynthetic process] which results in increased abundance of Reactive Oxygen Species], in Mammary Glands, Animal, Epithelial Cells, Cell Line, Transformed (PMID 32191445)

Compound: lixisenatide (MeSH C479460)
